Pathway figure: Concentrations of different sugars in litchi leaves during floral induction
Paper: Transcriptome profiling of litchi leaves in response to low temperature reveals candidate regulatory genes and key metabolic events during floral induction. Hongna Zhang, et al. BMC Genomics. 2017;18:363. PMC5424310, F6

Caption: Concentrations of different sugars in litchi leaves during floral induction. a Dynamic changes in content of different sugars during low temperature induction. Bars represent the standard error (n = 3). * and ** for same time represented significant difference at 0.05 and 0.01 levels. b Simplified scheme of the sugar metabolism pathway. Key enzyme names in green color were abbreviated as follow: HK: hexokinase, SS: starch synthase, GBSS: granule-bound starch synthase, PFK: phosphofructokinase, SPS: sucrose phosophate synthase, SUS: sucrose synthase. The expression patterns are indicated on the side of each key gene, with the upside representing the relative log10 (RPKM + 1) respectively. The grids with different colors from green to red show the relative expression magnitude. Low temperature (15 °C, black circles) and the control (25 °C, white circles) leaves sampled at different time were used in the analysis
